LIMK2 (Homo sapiens): relations recorded in HumanCyc
Pathway Commons derived these pairs by rule from the database's reactions. Any PMIDs belong to those reactions, and may not test the pair.

LIMK2 catalyses a step that follows the step catalysed by OGA [PMID 11788610].